EC 2.5.1.10: (2E,6E)-farnesyl diphosphate synthase (BRENDA) (part 4 of 6)
Reaction: geranyl diphosphate + isopentenyl diphosphate = diphosphate + (2E,6E)-farnesyl diphosphate

Protein in Trypanosoma brucei: studied in [Liu 2014]; Q86C09 [Muenzker 2020]
Natural substrates and products in Trypanosoma brucei: geranyl diphosphate + isopentenyl diphosphate -> diphosphate + (2E,6E)-farnesyl diphosphate [Liu 2014]; isopentenyl diphosphate + dimethylallyl diphosphate -> diphosphate + geranyl diphosphate [Liu 2014]
Inhibitors (-) in Trypanosoma brucei: (2R,4aS,6aS,12bR,14aS)-10-hydroxy-2,4a,6a,9,12b,14a-hexamethyl-11-oxo-1,2,3,4,4a,5,6,6a,11,12b,13,14,14a,14b-tetradecahydropicene-2-carboxylic acid [Liu 2014]; 1-(carboxymethyl)-1H-benzo[g]indole-2-carboxylic acid [Liu 2014]; 2,6,7-trihydroxy-9-(2-hydroxyphenyl)-4,4a-dihydro-3H-xanthen-3-one [Liu 2014]; arenarone [Liu 2014]; celastrol [Liu 2014]; taxodione [Liu 2014]; taxodone [Liu 2014]; zoledronate [Liu 2014]
IC50 in Trypanosoma brucei: 0.0171 mM for celastrol (pH and temperature not specified in the publication) [Liu 2014]; 0.0171 mM for (2R,4aS,6aS,12bR,14aS)-10-hydroxy-2,4a,6a,9,12b,14a-hexamethyl-11-oxo-1,2,3,4,4a,5,6,6a,11,12b,13,14,14a,14b-tetradecahydropicene-2-carboxylic acid (pH and temperature not specified in the publication) [Liu 2014]; 0.0173 mM for taxodione (pH and temperature not specified in the publication) [Liu 2014]; 0.0278 mM for arenarone (pH and temperature not specified in the publication) [Liu 2014]; 0.0431 mM for taxodone (pH and temperature not specified in the publication) [Liu 2014]; 0.054 mM for 2,6,7-trihydroxy-9-(2-hydroxyphenyl)-4,4a-dihydro-3H-xanthen-3-one (pH and temperature not specified in the publication) [Liu 2014]; 0.0542 mM for 1-(carboxymethyl)-1H-benzo[g]indole-2-carboxylic acid (pH and temperature not specified in the publication) [Liu 2014]
Function in Trypanosoma brucei: drug target (Trypanosoma brucei is the causative agent of human African trypanosomiasis. Nitrogen-containing bisphosphonates, a current treatment for bone diseases, have been shown to block the growth of the Trypanosoma brucei parasites by inhibiting farnesyl pyrophosphate synthase. However, due to their poor pharmacokinetic properties, they are not well suited for antiparasitic therapy. Tthe discovery of new binding sites and non-bisphosphonate binders is a critical step towards the investigation of farnesyl pyrophosphate synthase as a drug target for human African trypanosomiasis and opens up the possibility of a fragment-to-lead optimisation program) [Muenzker 2020]
Application in Trypanosoma brucei: drug development (the discovery of new binding sites and non-bisphosphonate binders is a critical step towards the investigation of farnesyl pyrophosphate synthase as a drug target for human African trypanosomiasis and opens up the possibility of a fragment-to-lead optimisation program) [Muenzker 2020]
Names used in Trypanosoma brucei: farnesyl pyrophosphate synthase [Liu 2014]; FPPS [Liu 2014]

Protein in Rhopalosiphum padi: G0YZR3, G0YZR4 (G0YZR3: isoform FPPS1; bird cherry-oat aphid; G0YZR4: isoform FPPS2; bird cherry-oat aphid) [Sun 2012]
Substrates and products in Rhopalosiphum padi: dimethylallyl diphosphate + 2 isopentenyl diphosphate -> 2 diphosphate + (2E,6E)-farnesyl diphosphate [Sun 2012]
Variants in Rhopalosiphum padi: K266I (the mutation abolishes the activities of isoform FPPS1) [Sun 2012]; K266I (the mutation abolishes the activities of isoform FPPS2) [Sun 2012]; R120G (the mutation abolishes the activities of isoform FPPS1) [Sun 2012]; R120G (the mutation abolishes the activities of isoform FPPS2) [Sun 2012]; R121G (the mutation abolishes the activities of isoform FPPS1) [Sun 2012]; R121G (the mutation abolishes the activities of isoform FPPS2) [Sun 2012]
Subunits in Rhopalosiphum padi: homodimer (2 * 45500, isoform FPPS1, calculated from amino acid sequence) [Sun 2012]; homodimer (2 * 45900, isoform FPPS2, calculated from amino acid sequence) [Sun 2012]
Molecular weight in Rhopalosiphum padi: 45500 Da (2 * 45500, isoform FPPS1, calculated from amino acid sequence) [Sun 2012]; 45900 Da (2 * 45900, isoform FPPS2, calculated from amino acid sequence) [Sun 2012]
pI in Rhopalosiphum padi: 6.6 (isoform FPPS2, calculated from amino acid sequence) [Sun 2012]; 7.5 (isoform FPPS1, calculated from amino acid sequence) [Sun 2012]
Cloning in Rhopalosiphum padi: expressed in Escherichia coli BL21(DE3) cells [Sun 2012]
Purification in Rhopalosiphum padi: TALON resin Co2+ metal affinity column chromatography [Sun 2012]
Names used in Rhopalosiphum padi: farnesyl diphosphate synthase 1 [Sun 2012]; farnesyl diphosphate synthase 2 [Sun 2012]; FPPS1 (isoform) [Sun 2012]; FPPS2 (isoform) [Sun 2012]

Protein in Mycobacterium tuberculosis: studied in [Dhiman 2004]
Substrates and products in Mycobacterium tuberculosis: geranyl diphosphate + isopentenyl diphosphate -> diphosphate + trans,trans-farnesyl diphosphate (no activity with dimethylallyl diphosphate) [Dhiman 2004]; no activity with dimethylallyl diphosphate [Dhiman 2004]
Metals and ions in Mycobacterium tuberculosis: Fe2+ (absolutely dependent on presence of divalent cation. Supports activity to a lower level than Mg2+) [Dhiman 2004]; Mg2+ (absolutely dependent on presence of divalent cation. Optimal activity at 4-10 mM) [Dhiman 2004]; Mn2+ (absolutely dependent on presence of divalent cation. Supports activity to a lower level than Mg2+) [Dhiman 2004]
Activators (+) in Mycobacterium tuberculosis: dithiothreitol (2.5 mM, increases activity 2fold) [Dhiman 2004]; Triton X-100 (0.2%, 1.5fold increase in activity) [Dhiman 2004]
Inhibitors (-) in Mycobacterium tuberculosis: Triton X-100 (above 0.2%) [Dhiman 2004]
KM in Mycobacterium tuberculosis: 0.0098 mM for geranyl diphosphate (pH 7.9, 37°C) [Dhiman 2004]; 0.043 mM for isopentenyl diphosphate (pH 7.9, 37°C) [Dhiman 2004]
kcat in Mycobacterium tuberculosis: 0.2 s-1 for geranyl diphosphate (pH 7.9, 37°C) [Dhiman 2004]; 0.49 s-1 for isopentenyl diphosphate (pH 7.9, 37°C) [Dhiman 2004]
pH optimum in Mycobacterium tuberculosis: 8 [Dhiman 2004]
pH range in Mycobacterium tuberculosis: 7-10 (active over the range pH 7-10) [Dhiman 2004]
Cloning in Mycobacterium tuberculosis: expression in Mycobacterium smegmatis using a new mycobacterial expression vector that encodes an in-frame N-terminal affinity tag fusion with the protein of interest [Dhiman 2004]
Purification in Mycobacterium tuberculosis: fusion protein [Dhiman 2004]
Names used in Mycobacterium tuberculosis: omega,E,E-farnesyl diphosphate synthase [Dhiman 2004]; omega,E,E-FPP [Dhiman 2004]

Protein in Rhizosolenia setigera: studied in [Ferriols 2015]
Natural substrates and products in Rhizosolenia setigera: geranyl diphosphate + isopentenyl diphosphate -> diphosphate + (2E,6E)-farnesyl diphosphate [Ferriols 2015]; isopentenyl diphosphate + dimethylallyl diphosphate -> diphosphate + geranyl diphosphate [Ferriols 2015]
Inhibitors (-) in Rhizosolenia setigera: risedronate [Ferriols 2015]
KM in Rhizosolenia setigera: 0.0106 mM for dimethylallyl diphosphate (at pH 7.5% and 30°C) [Ferriols 2015]; 0.0212 mM for isopentenyl diphosphate (with geranyl diphosphate as cosubstrate, at pH 7.5% and 30°C) [Ferriols 2015]; 0.0215 mM for isopentenyl diphosphate (with dimethylallyl diphosphate as cosubstrate, at pH 7.5% and 30°C) [Ferriols 2015]; 0.063 mM for geranyl diphosphate (at pH 7.5% and 30°C) [Ferriols 2015]
kcat in Rhizosolenia setigera: 5.73 s-1 for dimethylallyl diphosphate (at pH 7.5% and 30°C) [Ferriols 2015]; 6 s-1 for isopentenyl diphosphate (with dimethylallyl diphosphate as cosubstrate, at pH 7.5% and 30°C) [Ferriols 2015]; 33.5 s-1 for isopentenyl diphosphate (with geranyl diphosphate as cosubstrate, at pH 7.5% and 30°C) [Ferriols 2015]; 43.5 s-1 for geranyl diphosphate (at pH 7.5% and 30°C) [Ferriols 2015]
Function in Rhizosolenia setigera: metabolism (the enzyme supplies precursors for highly branched isoprenoid biosynthesis) [Ferriols 2015]
Subunits in Rhizosolenia setigera: x * 48940, calculated from amino acid sequence [Ferriols 2015]; x * 53000, recombinant His6-tagged enzyme, SDS-PAGE [Ferriols 2015]
Molecular weight in Rhizosolenia setigera: 53000 Da [Ferriols 2015]
Cloning in Rhizosolenia setigera: expressed in Escherichia coli BL21(DE3) cells [Ferriols 2015]
Names used in Rhizosolenia setigera: farnesyl pyrophosphate synthase [Ferriols 2015]; FPPS [Ferriols 2015]

Protein in Panax ginseng: FPS (Q4JHN6) [Kim 2010]; studied in [Qian 2017]
Substrates and products in Panax ginseng: dimethylallyl diphosphate + 2 isopentenyl diphosphate -> (E,E)-farnesyl diphosphate + 2 diphosphate [Kim 2010]; geranyl diphosphate + isopentenyl diphosphate -> diphosphate + (E,E)-farnesyl diphosphate [Kim 2010]
Function in Panax ginseng: evolution (reported of the molecular evolution of positive selection sites in plant. Gene expression analysis shows that FPS genes could increase terpenoid accumulation in plants. Large-scale evolutionary analysis of farnesyl diphosphate synthase in land plants. It explores the relationship between the molecular evolution of positive selection sites and their roles in plant farnesyl diphosphate synthase. Farnesyl diphosphate synthase genes in plants appeared very early, and can be traced back to the bryophyte divergence to pteridophyte, which then evolves into gymnospermae, monocotyledonae, and dicotyledoneae. A number of signals for positive selection exist in plant farnesyl diphosphate synthases. Thirty-nine positively selected sites in the site model and three positively selected sites in the branch-site model are detected, respectively) [Qian 2017]
Expression in Panax ginseng: up-regulated (after treatment of hairy root with methyl jasmonate, mRNA is detected within 12 h and achieves a maximum after 24 h) [Kim 2010]
Source tissue in Panax ginseng: hairy root (and seed, high expression) [Kim 2010]; leaf (and stem, low expression) [Kim 2010]; root (hairy root and seed, high expression) [Kim 2010]; seed (and hairy root, high expression) [Kim 2010]; seed (and root, high expression) [Kim 2010]; stem (and leaf, low expression) [Kim 2010]
Subunits in Panax ginseng: x * 56000, recombinant protein with tags [Kim 2010]
Molecular weight in Panax ginseng: 56000 Da (x * 56000, recombinant protein with tags) [Kim 2010]
Cloning in Panax ginseng: expression in Escherichia coli [Kim 2010]
Purification in Panax ginseng: recombinant protein [Kim 2010]
Names used in Panax ginseng: farnesyl pyrophosphate synthase [Qian 2017]; FPS [Qian 2017]

Protein in Plasmodium vivax: studied in [Mukkamala 2008]
Inhibitors (-) in Plasmodium vivax: (1-hydroxyheptane-1,1-diyl)bis(phosphonic acid) [Mukkamala 2008]; 3-(2-hydroxy-2,2-diphosphonoethyl)-2H-imidazo[1,2-a]pyridin-4-ium [Mukkamala 2008]; [(octylamino)methanediyl]bis(phosphonic acid) [Mukkamala 2008]; [1-hydroxy-3-[(3-phenylpropyl)amino]propane-1,1-diyl]bis(phosphonic acid) [Mukkamala 2008]; [1-hydroxy-3-[methyl(2-phenylethyl)amino]propane-1,1-diyl]bis(phosphonic acid) [Mukkamala 2008]; [1-hydroxy-3-[methyl(4-phenylbutyl)amino]propane-1,1-diyl]bis(phosphonic acid) [Mukkamala 2008]; [2-(3-chlorophenyl)-1-hydroxyethane-1,1-diyl]bis(phosphonic acid) [Mukkamala 2008]; [2-(3-fluorophenyl)-1-hydroxyethane-1,1-diyl]bis(phosphonic acid) [Mukkamala 2008]
IC50 in Plasmodium vivax: 0.0004 mM for [1-hydroxy-3-[methyl(2-phenylethyl)amino]propane-1,1-diyl]bis(phosphonic acid) (pH 7.4, 22°C) [Mukkamala 2008]; 0.00045 mM for [1-hydroxy-3-[(3-phenylpropyl)amino]propane-1,1-diyl]bis(phosphonic acid) (pH 7.4, 22°C) [Mukkamala 2008]; 0.00049 mM for [(octylamino)methanediyl]bis(phosphonic acid) (pH 7.4, 22°C) [Mukkamala 2008]; 0.00061 mM for [1-hydroxy-3-[methyl(4-phenylbutyl)amino]propane-1,1-diyl]bis(phosphonic acid) (pH 7.4, 22°C) [Mukkamala 2008]; 0.00063 mM for (1-hydroxyheptane-1,1-diyl)bis(phosphonic acid) (pH 7.4, 22°C) [Mukkamala 2008]; 0.00063 mM for [2-(3-chlorophenyl)-1-hydroxyethane-1,1-diyl]bis(phosphonic acid) (pH 7.4, 22°C) [Mukkamala 2008]; 0.00063 mM for [2-(3-fluorophenyl)-1-hydroxyethane-1,1-diyl]bis(phosphonic acid) (pH 7.4, 22°C) [Mukkamala 2008]; 0.00064 mM for 3-(2-hydroxy-2,2-diphosphonoethyl)-2H-imidazo[1,2-a]pyridin-4-ium (pH 7.4, 22°C) [Mukkamala 2008]
Cloning in Plasmodium vivax: expression in Escherichia coli [Mukkamala 2008]

Protein in Pseudomonas aeruginosa: ispA (Q9HWY4) [Schmidberger 2015]
Natural substrates and products in Pseudomonas aeruginosa: geranyl diphosphate + isopentenyl diphosphate -> diphosphate + (2E,6E)-farnesyl diphosphate [Schmidberger 2015]; isopentenyl diphosphate + dimethylallyl diphosphate -> diphosphate + geranyl diphosphate [Schmidberger 2015]
Metals and ions in Pseudomonas aeruginosa: Mg2+ (contains Mg2+) [Schmidberger 2015]
Inhibitors (-) in Pseudomonas aeruginosa: ibandronate [Schmidberger 2015]; zoledronate [Schmidberger 2015]
IC50 in Pseudomonas aeruginosa: 0.0027 mM for ibandronate (at pH 8.0 and 22°C) [Schmidberger 2015]; 0.0152 mM for zoledronate (at pH 8.0 and 22°C) [Schmidberger 2015]
Subunits in Pseudomonas aeruginosa: x * 34018, calculated from amino acid sequence [Schmidberger 2015]
Molecular weight in Pseudomonas aeruginosa: 34018 Da (ESI-MS) [Schmidberger 2015]
Crystal structure in Pseudomonas aeruginosa: in complex with natural substrates and inhibitors, sitting drop vapor diffusion method, using 20% (w/v) PEG 3350, 0.2 M NaF, 0.1 M bis-Tris propane pH 6.5 [Schmidberger 2015]
Cloning in Pseudomonas aeruginosa: expressed in Escherichia coli BL21(DE3) cells [Schmidberger 2015]
Purification in Pseudomonas aeruginosa: Ni-NTA resin column chromatography and Superdex 200 gel filtration [Schmidberger 2015]
Names used in Pseudomonas aeruginosa: farnesyl pyrophosphate synthase [Schmidberger 2015]; FPPS [Schmidberger 2015]; PA4043 [Schmidberger 2015]

Protein in Matricaria chamomilla var. recutita: A7L691 [Su 2015]
Natural substrates and products in Matricaria chamomilla var. recutita: geranyl diphosphate + isopentenyl diphosphate -> diphosphate + (2E,6E)-farnesyl diphosphate [Su 2015]
Expression in Matricaria chamomilla var. recutita: up-regulated (the enzyme expression is upregulation about 10fold 12 h after treatment with 0.1 mM methyl jasmonate) [Su 2015]
Source tissue in Matricaria chamomilla var. recutita: flower (highest expression) [Su 2015]; leaf [Su 2015]; root [Su 2015]; stem (high expression) [Su 2015]
Subunits in Matricaria chamomilla var. recutita: x * 43000, SDS-PAGE [Su 2015]; x * 39400, calculated from amino acid sequence [Su 2015]
Molecular weight in Matricaria chamomilla var. recutita: 39400 Da (x * 39400, calculated from amino acid sequence) [Su 2015]; 43000 Da (x * 43000, SDS-PAGE) [Su 2015]
pI in Matricaria chamomilla var. recutita: 5.6 (calculated from amino acid sequence) [Su 2015]
Cloning in Matricaria chamomilla var. recutita: expressed in Escherichia coli BL21(DE3) cells [Su 2015]
Purification in Matricaria chamomilla var. recutita: Ni-NTA resin column chromatography [Su 2015]
Names used in Matricaria chamomilla var. recutita: farnesyl pyrophosphate synthase [Su 2015]; FPS [Su 2015]

Protein in Tripterygium wilfordii: A0A0F6PMF9, A0A0F6PN04 [Zhao 2015]
Natural substrates and products in Tripterygium wilfordii: geranyl diphosphate + isopentenyl diphosphate -> diphosphate + (2E,6E)-farnesyl diphosphate [Zhao 2015]
Expression in Tripterygium wilfordii: up-regulated (the enzyme expression is up-regulated upon 1 mM methyl jasmonate treatment after 12 h) [Zhao 2015]
Source tissue in Tripterygium wilfordii: leaf [Zhao 2015]; root (high expression) [Zhao 2015]; stem [Zhao 2015]
Subunits in Tripterygium wilfordii: x * 39540, calculated from amino acid sequence [Zhao 2015]; x * 58000, enzyme fused with a Trx-tag and a His-tag on N-terminal [Zhao 2015]
Molecular weight in Tripterygium wilfordii: 58000 Da [Zhao 2015]
pI in Tripterygium wilfordii: 5.3 (isoform FPS2, calculated from amino acid sequence) [Zhao 2015]; 5.6 (isoform FPS1, calculated from amino acid sequence) [Zhao 2015]
Cloning in Tripterygium wilfordii: expressed in Escherichia coli BL21(DE3) cells [Zhao 2015]
Purification in Tripterygium wilfordii: Ni-NTA column chromatography [Zhao 2015]
Names used in Tripterygium wilfordii: farnesyl pyrophosphate synthase [Zhao 2015]; Fps1 (isoform) [Zhao 2015]; FPS2 (isoform) [Zhao 2015]

Protein in Myzus persicae: enzyme catalyzes reactions of EC 2.5.1.1, and EC 2.5.1.10. Isoforms IPPS1-L and IPPS1-S are identical except for an N-terminal extension of 32 amino acids [Vandermoten 2008]; Q1X876 (dual geranyl/farnesyl diphosphate synthase) [Lewis 2008]; FPS1 (A9Z1D3), FPS2 (A9Z1D4) [Cheng 2019]
Substrates and products in Myzus persicae: dimethylallyl diphosphate + 2 isopentenyl diphosphate -> (2E,6E)-farnesyl diphosphate + 2 diphosphate [Vandermoten 2008]; dimethylallyl diphosphate + isopentenyl diphosphate -> (E,E)-farnesyl diphosphate + geranyl diphosphate + diphosphate [Lewis 2008]; isopentenyl diphosphate + geranyl diphosphate -> (E,E)-farnesyl diphosphate + diphosphate [Lewis 2008]; enzyme additionally shows geranyl diphosphate synthase and farnesyl diphosphate synthase activity [Lewis 2008]; enzyme is able to produce farnesyl phosphate directly from geranyl phosphate, activity of farnesylgeranyltransferase [Lewis 2008]
Function in Myzus persicae: malfunction (knockdown of MpFPPS1 and MpFPPS2 imposes no effect on mortality, but gene knockdown significantly increases the fecundity (no. of offspring) per aphid. Knockdown of MpFPPS1 and MpFPPS2 significantly decreases the proportion of aphid emitting cornicle droplets by 24.9% and 24.0%, respectively, in response to artificial stimulation) [Cheng 2019]; malfunction (knockdown of MpFPPS1 and MpFPPS2 imposes no significant cost on mortality, but gene knockdown significantly increases the fecundity (no. of offspring) per aphid. Knockdown of MpFPPS1 and MpFPPS2 significantly decreases the proportion of aphid emitting cornicle droplets by 24.9% and 24.0%, respectively, in response to artificial stimulation) [Cheng 2019]; metabolism (both FPPS genes are involved in the production of alarm pheromone EbetaF in Myzus persicae and cornicle droplet emission is closely associated with the EbetaF release in the aphid) [Cheng 2019]; physiological function (both FPPS genes (MpFPPS1 and MpFPPS2) are involved in the production of alarm pheromone EbetaF in Myzus persicae and cornicle droplet emission is closely associated with the EbetaF release in the aphid) [Cheng 2019]
Names used in Myzus persicae: FPPS [Cheng 2019]; MpFPPS1 [Cheng 2019]; MpFPPS2 [Cheng 2019]

Protein in Haematococcus lacustris: A0A0K0TQ44 (i..e. Haematococcus pluvialis) [Lao 2018]
Natural substrates and products in Haematococcus lacustris: (2E,6E)-farnesyl diphosphate + isopentenyl diphosphate -> diphosphate + geranylgeranyl diphosphate (reaction of EC 2.5.1.29, the enzyme catalyze the sequential head-to-tail addition of three C5 molecules of isopentenyl diphosphate to dimethylallyl diphosphate with the concomitant release of pyrophosphate. Under environmental stresses, Haematococcus pluvialis accumulates large amounts of carotenoids. Scale of carotenoid biosynthesis depends on availability of geranylgeranyl pyrophosphate precursor, which is supplied by GGPP synthase through sequential 1'-4 condensation of three isopentenyl pyrophosphates into dimethylallyl pyrophosphate) [Lao 2018]; dimethylallyl diphosphate + isopentenyl diphosphate -> diphosphate + geranyl diphosphate (the enzyme catalyze the sequential head-to-tail addition of three C5 molecules of isopentenyl diphosphate to dimethylallyl diphosphate with the concomitant release of pyrophosphate. Under environmental stresses, Haematococcus pluvialis accumulates large amounts of carotenoids. Scale of carotenoid biosynthesis depends on availability of geranylgeranyl pyrophosphate precursor, which is supplied by GGPP synthase through sequential 1'-4 condensation of three isopentenyl pyrophosphates into dimethylallyl pyrophosphate) [Lao 2018]; geranyl diphosphate + isopentenyl diphosphate -> diphosphate + (2E,6E)-farnesyl diphosphate (the enzyme catalyze the sequential head-to-tail addition of three C5 molecules of isopentenyl diphosphate to dimethylallyl diphosphate with the concomitant release of pyrophosphate. Under environmental stresses, Haematococcus pluvialis accumulates large amounts of carotenoids. Scale of carotenoid biosynthesis depends on availability of geranylgeranyl pyrophosphate precursor, which is supplied by GGPP synthase through sequential 1'-4 condensation of three isopentenyl pyrophosphates into dimethylallyl pyrophosphate) [Lao 2018]
Substrates and products in Haematococcus lacustris: (2E,6E)-farnesyl diphosphate + isopentenyl diphosphate -> diphosphate + geranylgeranyl diphosphate (reaction of EC 2.5.1.29, the enzyme catalyze the sequential head-to-tail addition of three C5 molecules of isopentenyl diphosphate to dimethylallyl diphosphate with the concomitant release of pyrophosphate) [Lao 2018]; dimethylallyl diphosphate + isopentenyl diphosphate -> diphosphate + geranyl diphosphate (reaction of EC 2.5.1.1, the enzyme catalyze the sequential head-to-tail addition of three C5 molecules of isopentenyl diphosphate to dimethylallyl diphosphate with the concomitant release of pyrophosphate) [Lao 2018]; geranyl diphosphate + isopentenyl diphosphate -> diphosphate + (2E,6E)-farnesyl diphosphate (the enzyme catalyze the sequential head-to-tail addition of three C5 molecules of isopentenyl diphosphate to dimethylallyl diphosphate with the concomitant release of pyrophosphate) [Lao 2018]
KM in Haematococcus lacustris: 0.008 mM for dimethylallyl diphosphate (pH 7.2, 20°C) [Lao 2018]; 0.012 mM for geranyl diphosphate (pH 7.2, 20°C) [Lao 2018]; 0.019 mM for (2E,6E)-farnesyl diphosphate (pH 7.2, 20°C) [Lao 2018]; 0.039 mM for isopentenyl diphosphate (pH 7.2, 20°C) [Lao 2018]
Function in Haematococcus lacustris: metabolism (under environmental stresses, Haematococcus pluvialis accumulates large amounts of carotenoids. Scale of carotenoid biosynthesis depends on availability of geranylgeranyl pyrophosphate precursor, which is supplied by geranylgeranyl pyrophosphate synthase through sequential 1'-4 condensation of three isopentenyl pyrophosphates into dimethylallyl pyrophosphate. Transcription of geranylgeranyl pyrophosphate synthase genes, morphological transformation, and carotenoid biosynthesis are differentially induced by environmental stresses, while the products of the enzyme are low in vivo, implying that most of prenyl pyrophosphate flux is shunted into carotenoid biosynthesis) [Lao 2018]; physiological function (under environmental stresses, Haematococcus pluvialis accumulates large amounts of carotenoids. Scale of carotenoid biosynthesis depends on availability of geranylgeranyl pyrophosphate precursor, which is supplied by geranylgeranyl pyrophosphate synthase through sequential 1'-4 condensation of three isopentenyl pyrophosphates into dimethylallyl pyrophosphate. Transcription of geranylgeranyl pyrophosphate synthase genes, morphological transformation, and carotenoid biosynthesis are differentially induced by environmental stresses, while the products of the enzyme are low in vivo, implying that most of prenyl pyrophosphate flux is shunted into carotenoid biosynthesis) [Lao 2018]
Names used in Haematococcus lacustris: HpGGPPS [Lao 2018]

Protein in Pumpkin: studied in [Ogura 1968]
Natural substrates and products in Pumpkin: dimethylallyl diphosphate + 2 isopentenyl diphosphate -> (E,E)-farnesyl diphosphate + 2 diphosphate (enzyme participates in isoprenoid biosynthesis in eukaryotes) [Ogura 1968]; isopentenyl diphosphate + geranyl diphosphate -> diphosphate + farnesyl diphosphate (enzyme participates in isoprenoid biosynthesis in eukaryotes) [Ogura 1968]
Substrates and products in Pumpkin: dimethylallyl diphosphate + 2 isopentenyl diphosphate -> (E,E)-farnesyl diphosphate + 2 diphosphate (activity is higher than with geranyl diphosphate) [Ogura 1968]; farnesyl diphosphate + isopentenyl diphosphate -> geranyl diphosphate + diphosphate (less than 5% of the activity with dimethylallyl diphosphate) [Ogura 1968]; geranyl diphosphate + isopentenyl diphosphate -> diphosphate + farnesyl diphosphate [Ogura 1968]
Metals and ions in Pumpkin: Mg2+ (required for activity) [Ogura 1968]; Mn2+ (can partially replace Mg2+, less effective) [Ogura 1968]
Inhibitors (-) in Pumpkin: iodoacetamide (5 mM, 31% inhibition) [Ogura 1968]
KM in Pumpkin: 0.0013 mM for geranyl diphosphate [Ogura 1968]
Source tissue in Pumpkin: fruit [Ogura 1968]
pH optimum in Pumpkin: 7.5 [Ogura 1968]
Purification in Pumpkin: ammonium sulfate, Sephadex G 200, hydroxylapatite [Ogura 1968]

Protein in Streptomyces argenteolus: studied in [Kawasaki 2003]
Substrates and products in Streptomyces argenteolus: dimethylallyl diphosphate + 2 isopentenyl diphosphate -> 2 diphosphate + trans,trans-farnesyl diphosphate [Kawasaki 2003]; dimethylallyl diphosphate + isopentenyl diphosphate -> diphosphate + geranyl diphosphate [Kawasaki 2003]; geranyl diphosphate + isopentenyl diphosphate -> diphosphate + trans,trans-farnesyl diphosphate [Kawasaki 2003]
KM in Streptomyces argenteolus: 0.0159 mM for dimethylallyl diphosphate (mutant enzyme L58A) [Kawasaki 2003]; 0.0531 mM for isopentenyl diphosphate (cosubstrate: dimethylallyl diphosphate, wild-type enzyme) [Kawasaki 2003]; 0.0666 mM for dimethylallyl diphosphate (wild-type enzyme) [Kawasaki 2003]; 0.0705 mM for farnesyl diphosphate (mutant enzyme L58A) [Kawasaki 2003]; 0.221 mM for isopentenyl diphosphate (cosubstrate: farnesyl diphosphate, mutant enzyme L58A) [Kawasaki 2003]
Variants in Streptomyces argenteolus: S50L (mutant enzyme produces prenyl diphosphates with the same chain lengths as the wild-type enzyme does. 1.3-1.4fold decrease in ratio of Vmax to Km-value for dimethylallyl diphosphate and isopentenyl diphosphate) [Kawasaki 2003]
Names used in Streptomyces argenteolus: farnesyl diphosphate synthase [Kawasaki 2003]; FDPSase [Kawasaki 2003]; type I farnesyl diphosphate synthase [Kawasaki 2003]

Protein in Chimonanthus praecox: FPPS (B8XPY7) (wintersweet) [Xiang 2010]
Substrates and products in Chimonanthus praecox: dimethylallyl diphosphate + 2 isopentenyl diphosphate -> 2 diphosphate + farnesyl diphosphate [Xiang 2010]
Function in Chimonanthus praecox: physiological function (the enzyme regulates the volatile sesquiterpenes in wintersweet flower) [Xiang 2010]
Expression in Chimonanthus praecox: up-regulated (enzyme expression in stage 2 of flower development is 22fold higher than in the stage 2, and these levels rise dramatically in the flower of stage 3 and 4, reaching a 113fold increase at stage 4) [Xiang 2010]
Source tissue in Chimonanthus praecox: leaf [Xiang 2010]; petal [Xiang 2010]
Subunits in Chimonanthus praecox: x * 100000, SDS-PAGE [Xiang 2010]
Molecular weight in Chimonanthus praecox: 100000 Da (x * 100000, SDS-PAGE) [Xiang 2010]
Cloning in Chimonanthus praecox: expressed in Escherichia coli ArcticExpress (DE3) RP cells [Xiang 2010]
Purification in Chimonanthus praecox: Ni-NTA column chromatography [Xiang 2010]
Names used in Chimonanthus praecox: farnesyl pyrophosphate synthase [Xiang 2010]; FPP synthase [Xiang 2010]; FPPS [Xiang 2010]

Protein in Pinus massoniana: A0A077HCY1 [Qi 2017]
Natural substrates and products in Pinus massoniana: dimethylallyl diphosphate + isopentenyl diphosphate -> diphosphate + geranyl diphosphate (the enzyme catalyzes two five-carbon atoms, isopentenyl pyrophosphate (IPP), and its isomer dimethylallyl pyrophosphate phosphoric acid (DMAPP) to form farnesyl diphosphate (FPP)) [Qi 2017]; geranyl diphosphate + isopentenyl diphosphate -> diphosphate + (2E,6E)-farnesyl diphosphate (the enzyme catalyzes two five-carbon atoms, isopentenyl pyrophosphate (IPP), and its isomer dimethylallyl pyrophosphate phosphoric acid (DMAPP) to form farnesyl diphosphate (FPP)) [Qi 2017]
Metals and ions in Pinus massoniana: Mg2+ (opimal concentration: 1.2 mM) [Qi 2017]
Function in Pinus massoniana: physiological function (the enzyme performs a regulatory role in triterpene biosynthesis) [Qi 2017]
Molecular weight in Pinus massoniana: 39800 Da (calculated from sequence) [Qi 2017]
pH optimum in Pinus massoniana: 7-7.5 [Qi 2017]
pH range in Pinus massoniana: 6.5-8.5 (pH 6.5: about 50% of maximal activity, pH 8.5: about 35% of maximal activity) [Qi 2017]
Temperature optimum in Pinus massoniana: 25 °C [Qi 2017]
Temperature range in Pinus massoniana: 20-30 °C (20°C: about 30% of maximal activity, 30°C: about 50% of maximal activity) [Qi 2017]
pI in Pinus massoniana: 5.08 (calculated from sequence) [Qi 2017]
Names used in Pinus massoniana: farnesyl diphosphate synthase [Qi 2017]; FPPS [Qi 2017]

References:
[Ogura 1968] Ogura, K.; Nishino, T.; Seto, S. The purification of prenyltransferase and isopentenyl pyrophosphate isomerase of pumpkin fruit and their some properties (1968), J. Biochem., 64, 197-203.
[Kawasaki 2003] Kawasaki, T.; Hamano, Y.; Kuzuyama, T.; Itoh, N.; Seto, H.; Dairi, T. Interconversion of the product specificity of type I eubacterial farnesyl diphosphate synthase and geranylgeranyl diphosphate synthase through one amino acid substitution (2003), J. Biochem., 133, 83-91.
[Dhiman 2004] Dhiman, R.K.; Schulbach, M.C.; Mahapatra, S.; Baulard, A.R.; Vissa, V.; Brennan, P.J.; Crick, D.C. Identification of a novel class of omega,E,E-farnesyl diphosphate synthase from Mycobacterium tuberculosis (2004), J. Lipid Res., 45, 1140-1147.
[Vandermoten 2008] Vandermoten, S.; Charloteaux, B.; Santini, S.; Sen, S.E.; Beliveau, C.; Vandenbol, M.; Francis, F.; Brasseur, R.; Cusson, M.; Haubruge, E. Characterization of a novel aphid prenyltransferase displaying dual geranyl/farnesyl diphosphate synthase activity (2008), FEBS Lett., 582, 1928-1934.
[Kim 2010] Kim, O.; Bang, K.; Jung, S.; Kim, Y.; Hyun, D.; Kim, S.; Cha, S. Molecular characterization of ginseng farnesyl diphosphate synthase gene and its up-regulation by methyl jasmonate (2010), Biol. Plant., 54, 47-53.
[Lewis 2008] Lewis, M.J.; Prosser, I.M.; Mohib, A.; Field, L.M. Cloning and characterisation of a prenyltransferase from the aphid Myzus persicae with potential involvement in alarm pheromone biosynthesis (2008), Insect Mol. Biol., 17, 437-443.
[Mukkamala 2008] Mukkamala, D.; No, J.H.; Cass, L.M.; Chang, T.K.; Oldfield, E. Bisphosphonate inhibition of a Plasmodium farnesyl diphosphate synthase and a general method for predicting cell-based activity from enzyme data (2008), J. Med. Chem., 51, 7827-7833.
[Xiang 2010] Xiang, L.; Zhao, K.; Chen, L. Molecular cloning and expression of Chimonanthus praecox farnesyl pyrophosphate synthase gene and its possible involvement in the biosynthesis of floral volatile sesquiterpenoids (2010), Plant Physiol. Biochem., 48, 845-850.
[Sun 2012] Sun, X.F.; Li, Z.X. In silico and in vitro analyses identified three amino acid residues critical to the catalysis of two aphid farnesyl diphosphate synthase (2012), Protein J., 31, 417-424.
[Schmidberger 2015] Schmidberger, J.W.; Schnell, R.; Schneider, G. Structural characterization of substrate and inhibitor binding to farnesyl pyrophosphate synthase from Pseudomonas aeruginosa (2015), Acta Crystallogr. Sect. D, 71, 721-731.
[Su 2015] Su, S.S.; Zhang, H.M.; Liu, X.Y.; Pan, G.F.; Ling, S.P.; Zhang, X.S.; Yang, X.M.; Tai, Y.L.; Yuan, Y. Cloning and characterization of a farnesyl pyrophosphate synthase from Matricaria recutita L. and its upregulation by methyl jasmonate (2015), Genet. Mol. Res., 14, 349-361.
[Zhao 2015] Zhao, Y.J.; Chen, X.; Zhang, M.; Su, P.; Liu, Y.J.; Tong, Y.R.; Wang, X.J.; Huang, L.Q.; Gao, W. Molecular cloning and characterisation of farnesyl pyrophosphate synthase from Tripterygium wilfordii (2015), PLoS ONE, 10, e0125415.
[Liu 2014] Liu, Y.L.; Lindert, S.; Zhu, W.; Wang, K.; McCammon, J.A.; Oldfield, E. Taxodione and arenarone inhibit farnesyl diphosphate synthase by binding to the isopentenyl diphosphate site (2014), Proc. Natl. Acad. Sci. USA, 111, E2530-E2539.
[Ferriols 2015] Ferriols, V.M.; Yaginuma, R.; Adachi, M.; Takada, K.; Matsunaga, S.; Okada, S. Cloning and characterization of farnesyl pyrophosphate synthase from the highly branched isoprenoid producing diatom Rhizosolenia setigera (2015), Sci. Rep., 5, 10246.
[Cheng 2019] Cheng, Y.J.; Li, Z.X. Both farnesyl diphosphate synthase genes are involved in the production of alarm pheromone in the green peach aphid Myzus persicae (2019), Arch. Insect Biochem. Physiol., 100, e21530 .
[Qian 2017] Qian, J.; Liu, Y.; Chao, N.; Ma, C.; Chen, Q.; Sun, J.; Wu, Y. Positive selection and functional divergence of farnesyl pyrophosphate synthase genes in plants (2017), BMC Mol. Biol., 18, 3 .
[Muenzker 2020] Muenzker, L.; Petrick, J.K.; Schleberger, C.; Clavel, D.; Cornaciu, I.; Wilcken, R.; Marquez, J.A.; Klebe, G.; Marzinzik, A.; Jahnke, W. Fragment-based discovery of non-bisphosphonate binders of Trypanosoma brucei farnesyl pyrophosphate synthase (2020), ChemBioChem, 2020, 1-17 .
[Qi 2017] Qi, Q.; Li, R.; Gai, Y.; Jiang, X. Cloning and functional identification of farnesyl diphosphate synthase from Pinus massoniana Lamb (2017), J. Plant Biochem. Biotechnol., 26, 132-140 .
[Lao 2018] Lao, Y.M.; Jin, H.; Zhou, J.; Zhang, H.J.; Zhu, X.S.; Cai, Z.H. A Novel Hydrolytic Activity of Tri-Functional Geranylgeranyl Pyrophosphate Synthase in Haematococcus pluvialis (2018), Plant Cell Physiol., 59, 2536-2548 .